# transmembrane (part 1 of 2)
Organism: Homo sapiens
Source: Phobius, locational category of intercellular communication
Parent category: transmembrane predicted

Members (5358):
- , 113, A3GALT2, A4GALT, AACS, AADAC, AADACL3, AADACL4, AATK, ABCA1, ABCA10, ABCA12, ABCA13, ABCA2, ABCA3, ABCA4, ABCA5, ABCA6, ABCA7, ABCA8, ABCA9, ABCB1, ABCB10, ABCB11, ABCB4, ABCB5, ABCB6, ABCB7, ABCB8, ABCB9, ABCC1, ABCC10, ABCC11, ABCC12, ABCC2, ABCC3, ABCC4, ABCC5, ABCC6, ABCC8, ABCC9, ABCD1, ABCD2, ABCD3, ABCD4, ABCG1, ABCG2, ABCG4, ABCG5, ABCG8
- ABHD1, ABHD12, ABHD13, ABHD14A, ABHD16A, ABHD2, ABHD3, ABHD6, ABO, ABTB3, ACAA1, ACAD10, ACBD5, ACE, ACE2, ACER1, ACER2, ACER3, ACKR1, ACKR2, ACKR3, ACKR4, ACMSD, ACP2, ACP4, ACSF2, ACSL1, ACSL3, ACSL4, ACSL5, ACSL6, ACSM1, ACSM2B, ACVR1, ACVR1B, ACVR1C, ACVR2A, ACVR2B, ACVRL1, ADAM10, ADAM11, ADAM12, ADAM15, ADAM17, ADAM18, ADAM19, ADAM2, ADAM20, ADAM21, ADAM22
- ADAM23, ADAM28, ADAM29, ADAM30, ADAM32, ADAM33, ADAM7, ADAM8, ADAM9, ADAMTS4, ADAP1, ADCK2, ADCK5, ADCY1, ADCY10, ADCY2, ADCY3, ADCY4, ADCY5, ADCY6, ADCY7, ADCY8, ADCY9, ADCYAP1R1, ADGRA1, ADGRA2, ADGRA3, ADGRB1, ADGRB2, ADGRB3, ADGRD1, ADGRD2, ADGRE1, ADGRE2, ADGRE3, ADGRE4P, ADGRE5, ADGRF1, ADGRF2P, ADGRF3, ADGRF4, ADGRF5, ADGRG1, ADGRG2, ADGRG3, ADGRG4, ADGRG5, ADGRG6, ADGRG7, ADGRL1
- ADGRL2, ADGRL3, ADGRL4, ADGRV1, ADIG, ADIPOR1, ADIPOR2, ADORA1, ADORA2A, ADORA2B, ADORA3, ADRA1A, ADRA1B, ADRA1D, ADRA2A, ADRA2B, ADRA2C, ADRB1, ADRB2, ADRB3, ADTRP, AFG3L2, AGER, AGMO, AGPAT1, AGPAT2, AGPAT3, AGPAT4, AGPAT5, AGTR1, AGTR2, AGTRAP, AIFM1, AIG1, AJAP1, AKAP1, ALCAM, ALDH3A2, ALDH3B2, ALG10, ALG10B, ALG11, ALG12, ALG3, ALG6, ALG8, ALG9, ALK, ALOX5AP, ALS2CL
- AMACR, AMDHD1, AMFR, AMHR2, AMIGO1, AMIGO2, AMIGO3, AMN, ANAPC1, ANKAR, ANKH, ANKLE2, ANKRD22, ANKRD46, ANO1, ANO10, ANO2, ANO3, ANO4, ANO5, ANO6, ANO7, ANO8, ANO9, ANPEP, ANTKMT, ANTXR1, ANTXR2, ANTXRL, APCDD1, APCDD1L, APEH, APELA, APH1A, APH1B, APLNR, APLP1, APLP2, APMAP, APOL2, APOL4, APOL6, APOLD1, APOO, APP, APRG1, AQP1, AQP10, AQP11, AQP12A
- AQP12B, AQP2, AQP3, AQP4, AQP5, AQP6, AQP7, AQP8, AQP9, AR, ARB2BP, AREG, ARFGEF3, ARHGAP1, ARHGAP26, ARHGAP35, ARHGEF10, ARIH2OS, ARL10, ARL6IP1, ARL6IP5, ARL6IP6, ARLN, ARMC10, ARMCX2, ARMCX3, ARMCX4, ARMCX6, ARMH3, ARMH4, ARSD, ARSF, ARSH, ARSJ, ARSL, ART1, ART3, ART4, ARV1, ASAH2, ASB11, ASB5, ASGR1, ASGR2, ASIC1, ASIC3, ASIC4, ASIC5, ASPH, ASPHD1
- ASPHD2, ASPRV1, ASTN1, ASTN2, ASZ1, ATAD1, ATCAY, ATF6, ATF6B, ATG9A, ATG9B, ATL1, ATL2, ATL3, ATP10A, ATP10B, ATP10D, ATP11A, ATP11B, ATP11C, ATP12A, ATP13A1, ATP13A2, ATP13A3, ATP13A4, ATP13A5, ATP1A1, ATP1A2, ATP1A3, ATP1A4, ATP1B1, ATP1B2, ATP1B3, ATP1B4, ATP2A1, ATP2A2, ATP2A3, ATP2B1, ATP2B2, ATP2B3, ATP2B4, ATP2C1, ATP2C2, ATP4A, ATP4B, ATP5MC1, ATP5MC2, ATP5MC3, ATP5ME, ATP5MF
- ATP5MJ, ATP5MK, ATP6AP1, ATP6AP1L, ATP6AP2, ATP6V0A1, ATP6V0A2, ATP6V0A4, ATP6V0B, ATP6V0C, ATP6V0E1, ATP6V0E2, ATP7A, ATP7B, ATP8A1, ATP8A2, ATP8B1, ATP8B2, ATP8B3, ATP8B4, ATP9A, ATP9B, ATPSCKMT, ATR, ATRAID, ATRN, ATRNL1, AUP1, AVL9, AVPR1A, AVPR1B, AVPR2, AWAT1, AWAT2, AXL, B3GALNT1, B3GALT2, B3GALT9, B3GAT1, B3GAT2, B3GNT2, B3GNT4, B3GNT5, B4GALNT2, B4GALT1, B4GALT2, B4GALT7, BACE1, BACE2, BAK1
- BAMBI, BAX, BCAM, BCAP29, BCAP31, BCE1, BCL2, BCL2L1, BCL2L10, BCL2L13, BCL2L2, BCR, BCS1L, BDKRB1, BDKRB2, BDP1, BEAN1, BEST1, BEST2, BEST3, BEST4, BET1, BET1L, BFAR, BIK, BLCAP, BLTP1, BMPR1A, BMPR1B, BMPR2, BNIP1, BNIP3, BNIP3L, BNIPL, BOC, BOK, BPNT2, BRCA1, BRI3, BRI3BP, BRICD5, BRINP3, BRS3, BRSK1, BRSK2, BSCL2, BSG, BSND, BST2, BTC
- BTLA, BTN1A1, BTN2A1, BTN2A2, BTN2A3P, BTN3A1, BTN3A2, BTN3A3, BTNL10P, BTNL2, BTNL3, BTNL8, BTNL9, BUD23, C10orf105, C11orf24, C11orf87, C14orf132, C15orf32, C16orf54, C17orf113, C17orf78, C18orf15, C19orf18, C1GALT1C1, C1GALT1C1L, C1QTNF6, C1orf159, C1orf162, C1orf185, C1orf210, C1orf43, C20orf141, C2CD2L, C2orf74, C2orf92, C3AR1, C3orf18, C3orf33, C3orf80, C5AR1, C5AR2, C6orf136, C6orf47, C6orf50, C6orf89, C9orf57, CA12, CA14, CA4
- CA9, CABLES2, CABP7, CACFD1, CACHD1, CACNA1A, CACNA1B, CACNA1C, CACNA1D, CACNA1E, CACNA1F, CACNA1G, CACNA1H, CACNA1I, CACNA1S, CACNA2D1, CACNA2D2, CACNA2D3, CACNG1, CACNG2, CACNG3, CACNG4, CACNG5, CACNG6, CACNG7, CACNG8, CADM1, CADM2, CADM3, CADM4, CALCR, CALCRL, CALHM1, CALHM2, CALHM3, CALHM4, CALHM5, CALHM6, CALN1, CALY, CAMK2A, CAMK2B, CAMK2D, CAMK2G, CAMLG, CANT1, CANX, CARNS1, CASD1, CASK
- CASR, CATSPER1, CATSPER2, CATSPER3, CATSPER4, CATSPERB, CATSPERD, CATSPERE, CATSPERG, CAV1, CAV2, CAV3, CBARP, CCDC127, CCDC136, CCDC144A, CCDC144CP, CCDC163, CCDC167, CCDC171, CCDC188, CCDC47, CCDC51, CCDC90B, CCKAR, CCKBR, CCNC, CCNF, CCPG1, CCR1, CCR10, CCR2, CCR3, CCR4, CCR5, CCR6, CCR7, CCR8, CCR9, CCRL2, CD101, CD151, CD163, CD163L1, CD164, CD164L2, CD180, CD19, CD1A, CD1B
- CD1C, CD1D, CD1E, CD2, CD200, CD200R1, CD200R1L, CD207, CD209, CD22, CD226, CD244, CD247, CD248, CD27, CD274, CD276, CD28, CD300A, CD300C, CD300E, CD300H, CD300LB, CD300LD, CD300LF, CD300LG, CD302, CD320, CD33, CD34, CD36, CD37, CD38, CD3E, CD3G, CD4, CD40, CD40LG, CD44, CD46, CD47, CD48, CD5, CD52, CD53, CD58, CD6, CD63, CD68, CD69
- CD7, CD70, CD72, CD74, CD79A, CD79B, CD80, CD81, CD82, CD83, CD84, CD86, CD8A, CD8B, CD8B2, CD9, CD93, CD96, CD99, CD99L2, CDAN1, CDC14C, CDCP1, CDH1, CDH10, CDH11, CDH12, CDH15, CDH16, CDH17, CDH18, CDH19, CDH2, CDH20, CDH22, CDH23, CDH24, CDH26, CDH3, CDH4, CDH5, CDH6, CDH7, CDH8, CDH9, CDHR1, CDHR2, CDHR3, CDHR4, CDHR5
- CDIPT, CDKAL1, CDKN2A, CDON, CDRT15L2, CDS1, CDS2, CDY1, CDY2A, CDYL, CDYL2, CEACAM1, CEACAM19, CEACAM20, CEACAM21, CEACAM3, CEACAM4, CEACAM5, CEACAM6, CEACAM7, CEBPZOS, CECR9, CELSR1, CELSR2, CELSR3, CEMIP2, CEND1, CEPT1, CERS1, CERS2, CERS3, CERS4, CERS5, CERS6, CFAP54, CFAP65, CFTR, CGRRF1, CH25H, CHIC1, CHIC2, CHL1, CHODL, CHPT1, CHRFAM7A, CHRM1, CHRM2, CHRM3, CHRM4, CHRM5
- CHRNA1, CHRNA10, CHRNA2, CHRNA3, CHRNA4, CHRNA5, CHRNA6, CHRNA7, CHRNA9, CHRNB1, CHRNB2, CHRNB3, CHRNB4, CHRND, CHRNE, CHRNG, CHST12, CHST14, CHST15, CHST2, CHST3, CHST9, CIITA, CIP2A, CIROP, CISD1, CISD2, CKAP4, CKLF, CKMT2, CLCA2, CLCA4, CLCC1, CLCN1, CLCN2, CLCN3, CLCN4, CLCN5, CLCN6, CLCN7, CLCNKA, CLCNKB, CLDN1, CLDN10, CLDN11, CLDN12, CLDN14, CLDN15, CLDN16, CLDN17
- CLDN18, CLDN19, CLDN2, CLDN20, CLDN22, CLDN23, CLDN24, CLDN25, CLDN3, CLDN34, CLDN4, CLDN5, CLDN6, CLDN7, CLDN8, CLDN9, CLDND1, CLDND2, CLEC10A, CLEC12A, CLEC12B, CLEC14A, CLEC17A, CLEC1A, CLEC1B, CLEC2A, CLEC2D, CLEC2L, CLEC4A, CLEC4C, CLEC4D, CLEC4E, CLEC4F, CLEC4G, CLEC4M, CLEC5A, CLEC6A, CLEC7A, CLEC9A, CLECL1P, CLGN, CLMN, CLMP, CLN3, CLN5, CLN6, CLN8, CLPTM1, CLPTM1L, CLRN1
- CLRN2, CLRN3, CLSTN1, CLSTN2, CLSTN3, CLTRN, CLUH, CMKLR1, CMKLR2, CMTM1, CMTM2, CMTM3, CMTM4, CMTM5, CMTM6, CMTM7, CMTM8, CMTR2, CNEP1R1, CNGA1, CNGA2, CNGA3, CNGA4, CNGB1, CNGB3, CNIH1, CNIH2, CNIH3, CNIH4, CNMD, CNNM1, CNNM2, CNNM3, CNNM4, CNPPD1, CNR1, CNR2, CNST, CNTFR, CNTN1, CNTN3, CNTNAP1, CNTNAP2, CNTNAP3, CNTNAP3B, CNTNAP4, CNTNAP5, COA1, COA3, COL13A1
- COL17A1, COL23A1, COL25A1, COLCA1, COLEC12, COMTD1, COPS6, COQ2, COQ8B, CORIN, COX10, COX11, COX14, COX15, COX18, COX20, COX4I1, COX4I2, COX6A1, COX6A2, COX6C, COX7A1, COX7A2, COX7A2L, COX7A2P2, COX7C, COX8A, COX8C, CPA5, CPD, CPLANE1, CPM, CPOX, CPT1A, CPT1B, CPT1C, CR1, CR2, CRB1, CRB2, CRB3, CREB3, CREB3L1, CREB3L2, CREB3L3, CREB3L4, CRELD1, CRHR1, CRHR2, CRIM1
- CRIPTO, CRIPTO3, CRLF2, CRLS1, CRTAM, CS, CSF1, CSF1R, CSF2RA, CSF2RB, CSF3R, CSGALNACT2, CSMD1, CSMD2, CSMD3, CSPG4, CSPG5, CTAG1B, CTAGE1, CTAGE15, CTAGE4, CTAGE6, CTAGE8, CTAGE9, CTC1, CTLA4, CTNNAL1, CTNS, CTXN1, CTXN2, CTXN3, CTXND1, CTXND2, CUTA, CUX1, CUZD1, CWH43, CX3CL1, CX3CR1, CXADR, CXCL16, CXCR1, CXCR2, CXCR3, CXCR4, CXCR5, CXCR6, CXorf1, CXorf65, CXorf66
- CYB561, CYB561A3, CYB561D1, CYB561D2, CYB5A, CYB5B, CYB5R3, CYBA, CYBB, CYBC1, CYBRD1, CYC1, CYP19A1, CYP1A2, CYP1B1, CYP26C1, CYP2D6, CYP2D7, CYP2S1, CYP2U1, CYP39A1, CYP3A4, CYP3A43, CYP3A5, CYP3A7, CYP4A11, CYP4A22, CYP4B1, CYP4F12, CYP4F22, CYP4F8, CYP4V2, CYP4X1, CYP4Z1, CYP4Z2P, CYP51A1, CYP7A1, CYP7B1, CYP8B1, CYSLTR1, CYSLTR2, CYYR1, DAD1, DAG1, DAGLA, DAGLB, DBH, DCAF17, DCAKD, DCBLD1
- DCBLD2, DCC, DCHS1, DCHS2, DCLK3, DCST1, DCST2, DCSTAMP, DCT, DCUN1D5, DDOST, DDR1, DDR2, DEGS1, DEGS2, DENND3, DENND4C, DENND5B, DERL1, DERL2, DERL3, DEXI, DGAT1, DGAT2, DGAT2L6, DGCR2, DGKE, DHCR24, DHCR7, DHODH, DHRS3, DHRS7B, DHX36, DIO1, DIO2, DIO3, DIP2C, DIPK1A, DIPK1B, DISP1, DISP2, DISP3, DLK1, DLK2, DLL1, DLL3, DLL4, DMAC1, DMPK, DMXL2
- DNAH2, DNAH9, DNAJB12, DNAJB14, DNAJC1, DNAJC10, DNAJC11, DNAJC13, DNAJC14, DNAJC15, DNAJC16, DNAJC18, DNAJC22, DNAJC25, DNAJC30, DNAJC4, DNAJC5G, DNER, DOCK11, DOCK3, DOCK4, DOLK, DOLPP1, DOP1A, DOP1B, DPAGT1, DPEP1, DPEP2, DPM2, DPM3, DPP10, DPP6, DPY19L1, DPY19L2, DPY19L2P1, DPY19L2P2, DPY19L3, DPY19L4, DRAM1, DRAM2, DRD1, DRD2, DRD3, DRD4, DRD5, DSC1, DSC2, DSC3, DSCAM, DSCAML1
- DSE, DSEL, DSG1, DSG2, DSG3, DSG4, DUOX1, DUOX2, DUOXA1, DUOXA2, DUSP13A, DYM, DYNAP, DYSF, EBLN1, EBP, EBPL, ECE1, ECE2, ECEL1, ECSCR, EDA, EDA2R, EDAR, EDNRA, EDNRB, EEF1AKMT4-ECE2, EFCAB14, EFNA3, EFNA4, EFNA5, EFNB1, EFNB2, EFNB3, EGF, EGFR, EI24, EID3, EIF2AK3, ELAPOR1, ELAPOR2, ELFN1, ELFN2, ELMOD1, ELOVL1, ELOVL2, ELOVL3, ELOVL4, ELOVL5, ELOVL6
- ELOVL7, EMB, EMC1, EMC3, EMC4, EMC6, EMC7, EMCN, EMD, EML2, EMP1, EMP2, EMP3, ENDOD1, ENG, ENHO, ENPEP, ENPP1, ENPP2, ENPP3, ENPP4, ENPP5, ENTPD1, ENTPD2, ENTPD3, ENTPD4, ENTPD6, ENTPD7, ENTPD8, ENTREP1, ENTREP2, ENTREP3, EPB41L3, EPCAM, EPGN, EPHA1, EPHA10, EPHA2, EPHA3, EPHA4, EPHA5, EPHA6, EPHA7, EPHA8, EPHB1, EPHB2, EPHB3, EPHB4, EPHB6, EPHX3
- EPHX4, EPOR, EQTN, ERBB2, ERBB3, ERBB4, EREG, ERG28, ERGIC1, ERGIC3, ERLN, ERMAP, ERMARD, ERMP1, ERN1, ERN2, ERVFC1, ERVFC1-1, ERVFRD-1, ERVH48-1, ERVK-18, ERVK-19, ERVK-21, ERVK-24, ERVK-25, ERVK-6, ERVK-7, ERVK-8, ERVK-9, ERVK13-1, ERVMER34-1, ERVPABLB-1, ERVS71-1, ERVV-1, ERVV-2, ERVW-1, ESAM, ESPL1, ESYT1, ESYT2, ESYT3, ETFDH, ETNK1, EVA1A, EVA1B, EVA1C, EVC, EVC2, EVI2A, EVI2B
- EXD2, EXT1, EXT2, EXTL2, EXTL3, F11R, F2R, F2RL1, F2RL2, F2RL3, F3, FA2H, FAAH, FAAH2, FADS1, FADS2, FADS2B, FADS3, FADS6, FAF2, FAIM2, FAM118A, FAM151A, FAM162A, FAM162B, FAM163A, FAM163B, FAM171A1, FAM171A2, FAM171B, FAM174A, FAM174B, FAM174C, FAM187A, FAM187B, FAM200A, FAM209A, FAM209B, FAM210A, FAM210B, FAM234A, FAM234B, FAM237A, FAM241A, FAM241B, FAM24A, FAM24B, FAM3A, FAM3D, FAM83H
- FAM87A, FAM8A1, FANCA, FANCD2, FAR1, FAR2, FAS, FASLG, FASTKD1, FAT1, FAT2, FAT3, FAT4, FATE1, FAXC, FAXDC2, FBH1, FBXO8, FBXW12, FCAMR, FCAR, FCER1A, FCER1G, FCER2, FCGR1A, FCGR1BP, FCGR2A, FCGR2B, FCGR2C, FCGR3A, FCGR3B, FCGRT, FCMR, FCRL1, FCRL2, FCRL3, FCRL4, FCRL5, FCRL6, FDFT1, FDPS, FER1L5, FER1L6, FFAR1, FFAR2, FFAR3, FFAR4, FGF3, FGF6, FGFR1
- FGFR2, FGFR3, FGFR4, FGFRL1, FGL2, FIBCD1, FIG4, FIMP, FIS1, FITM1, FITM2, FKBP11, FKBP8, FLNA, FLRT1, FLRT2, FLRT3, FLT1, FLT3, FLT3LG, FLT4, FLVCR1, FLVCR2, FMO1, FMO2, FMO3, FMO4, FMO5, FMO6P, FMR1NB, FNDC10, FNDC3A, FNDC3B, FNDC4, FNDC5, FNDC9, FOCAD, FOLH1, FOLR1, FOLR2, FOXRED1, FPR1, FPR2, FPR3, FRAS1, FREM2, FRMD3, FRMD5, FRRS1, FRRS1L
- FRY, FSHR, FTCD, FTH1P19, FURIN, FUT2, FUT4, FUT5, FUT6, FUT7, FUT8, FUT9, FXYD1, FXYD2, FXYD3, FXYD4, FXYD5, FXYD6, FXYD6P3, FXYD7, FZD1, FZD10, FZD2, FZD3, FZD4, FZD5, FZD6, FZD7, FZD8, FZD9, G0S2, G6PC1, G6PC2, G6PC3, GAA, GABBR1, GABBR2, GABRA1, GABRA2, GABRA3, GABRA4, GABRA5, GABRA6, GABRB1, GABRB2, GABRB3, GABRD, GABRE, GABRG1, GABRG2
- GABRG3, GABRP, GABRQ, GABRR1, GABRR2, GABRR3, GAFA1, GAL3ST4, GALNT1, GALNT11, GALNT13, GALNT14, GALNT16, GALNT18, GALNT3, GALNT7, GALNT9, GALNTL5, GALR1, GALR2, GALR3, GAPT, GASK1B, GBF1, GBP1, GBP2, GBP3, GBP5, GBP6, GBP7, GCGR, GCNT3, GCRG224, GDAP1, GDAP1L1, GDPD1, GDPD2, GDPD3, GDPD4, GDPD5, GET1, GFRA1, GFRA3, GFRAL, GFY, GGCX, GGT6, GGTA1, GHITM, GHR
- GHRHR, GHSR, GIMAP1, GIMAP2, GIMAP4, GIMAP5, GINM1, GIPR, GJA1, GJA10, GJA3, GJA4, GJA5, GJA8, GJA9, GJB1, GJB2, GJB3, GJB4, GJB5, GJB6, GJB7, GJC1, GJC2, GJC3, GJD2, GJD3, GJD4, GJE1, GK, GK2, GK3, GLB1L3, GLG1, GLIPR1, GLIPR1L2, GLMP, GLP1R, GLP2R, GLRA1, GLRA2, GLRA3, GLRB, GLT8D2, GNA14, GNAT1, GNAT2, GNPTAB, GNRHR, GNRHR2
- GOLGA5, GOLGB1, GOLIM4, GOLM2, GOLT1A, GOLT1B, GOSR1, GOSR2, GP1BA, GP1BB, GP2, GP5, GP6, GP9, GPA33, GPAA1, GPAM, GPAT2, GPAT3, GPAT4, GPBAR1, GPC1, GPC2, GPC3, GPC4, GPER1, GPM6A, GPM6B, GPNMB, GPR101, GPR107, GPR108, GPR119, GPR12, GPR132, GPR135, GPR137, GPR137B, GPR137C, GPR139, GPR141, GPR142, GPR143, GPR146, GPR148, GPR149, GPR15, GPR150, GPR151, GPR152
- GPR153, GPR155, GPR156, GPR157, GPR158, GPR160, GPR161, GPR162, GPR17, GPR171, GPR173, GPR174, GPR176, GPR179, GPR18, GPR180, GPR182, GPR183, GPR19, GPR20, GPR21, GPR22, GPR25, GPR26, GPR27, GPR3, GPR31, GPR32, GPR32P1, GPR33, GPR34, GPR35, GPR37, GPR37L1, GPR39, GPR4, GPR42, GPR45, GPR50, GPR52, GPR55, GPR6, GPR61, GPR62, GPR63, GPR65, GPR68, GPR75, GPR78, GPR82
- GPR83, GPR84, GPR85, GPR87, GPR88, GPR89A, GPR89B, GPRC5A, GPRC5B, GPRC5C, GPRC5D, GPRC6A, GPX8, GRAMD1A, GRAMD1B, GRAMD1C, GRAMD2A, GRAMD2B, GRAMD4, GREB1, GRIA1, GRIA2, GRIA3, GRIA4, GRID1, GRID2, GRIK1, GRIK2, GRIK3, GRIK4, GRIK5, GRIN1, GRIN2A, GRIN2B, GRIN2C, GRIN2D, GRIN3A, GRIN3B, GRINA, GRM1, GRM2, GRM3, GRM4, GRM5, GRM6, GRM7, GRM8, GRPR, GSG1, GSG1L
- GSG1L2, GSN-AS1, GTF3C3, GTSCR1, GUCY2C, GUCY2D, GUCY2F, GYPA, GYPB, GYPC, GYPE, HACD1, HACD2, HACD3, HACD4, HACL1, HAS1, HAS2, HAS3, HAVCR1, HAVCR2, HBEGF, HCAR1, HCAR2, HCAR3, HCN1, HCN2, HCN3, HCN4, HCRTR1, HCRTR2, HCST, HEATR5A, HECTD4, HEG1, HEPACAM, HEPACAM2, HEPH, HEPHL1, HERC4, HERC5, HERC6, HERPUD1, HERPUD2, HERVK, HFE, HGSNAT, HHAT, HHATL, HHLA2
- HID1, HIDE1, HIGD1A, HIGD1B, HIGD1C, HIGD2A, HIGD2B, HILPDA, HJV, HLA-A, HLA-B, HLA-C, HLA-DMA, HLA-DMB, HLA-DOA, HLA-DOB, HLA-DPA1, HLA-DPB1, HLA-DQA1, HLA-DQA2, HLA-DQB1, HLA-DQB2, HLA-DRA, HLA-DRB1, HLA-DRB3, HLA-DRB4, HLA-DRB5, HLA-E, HLA-F, HLA-G, HLA-H, HM13, HMGCR, HMOX1, HMOX2, HPN, HPS3, HRCT1, HRH1, HRH2, HRH3, HRH4, HRK, HS3ST2, HS3ST3A1, HS3ST3B1, HS3ST4, HS3ST6, HS6ST2, HS6ST3
- HSD11B1, HSD11B2, HSD17B12, HSD17B2, HSD17B7, HSD3B1, HSD3B2, HSD3B7, HTR1A, HTR1B, HTR1D, HTR1E, HTR1F, HTR2A, HTR2B, HTR2C, HTR3A, HTR3B, HTR3C, HTR3D, HTR3E, HTR4, HTR5A, HTR6, HTR7, HTRA2, HTT, HUWE1, HVCN1, HYAL4, ICAM1, ICAM2, ICAM3, ICAM4, ICAM5, ICMT, ICOS, ICOSLG, IER3IP1, IFI27, IFI27L1, IFI6, IFITM1, IFITM10, IFITM2, IFITM3, IFITM5, IFNAR1, IFNAR2, IFNGR1
- IFNGR2, IFNK, IFNLR1, IFRD1, IGDCC3, IGDCC4, IGF1R, IGF2R, IGFLR1, IGSF1, IGSF11, IGSF23, IGSF3, IGSF6, IGSF8, IGSF9, IGSF9B, IKBIP, IL10RA, IL10RB, IL11RA, IL12RB1, IL12RB2, IL13RA1, IL13RA2, IL15RA, IL17RA, IL17RB, IL17RC, IL17RD, IL17RE, IL18R1, IL18RAP, IL1R1, IL1R2, IL1RAP, IL1RAPL1, IL1RAPL2, IL1RL1, IL1RL2, IL20RA, IL20RB, IL21R, IL22RA1, IL23R, IL27RA, IL2RA, IL2RB, IL2RG, IL31RA
- IL3RA, IL4R, IL5RA, IL6R, IL6ST, IL7R, IL9R, ILDR1, ILDR2, IMPG2, INAFM1, INAFM2, INSIG1, INSIG2, INSR, INSRR, INTS1, INTS2, INTS5, INTS7, IQCF1, IQCF3, IQCF5, IQSEC1, IQSEC2, IQSEC3, IRAG1, IRAG2, ISLR2, ITFG1, ITGA1, ITGA10, ITGA11, ITGA2, ITGA2B, ITGA3, ITGA4, ITGA5, ITGA6, ITGA7, ITGA8, ITGA9, ITGAD, ITGAE, ITGAL, ITGAM, ITGAV, ITGAX, ITGB1, ITGB2
- ITGB3, ITGB4, ITGB5, ITGB6, ITGB7, ITGB8, ITM2A, ITM2B, ITM2C, ITPR1, ITPR2, ITPR3, ITPRIPL1, ITPRIPL2, IYD, IZUMO1, IZUMO2, IZUMO3, JAG1, JAG2, JAGN1, JAKMIP3, JAM2, JAM3, JAML, JKAMP, JOSD2, JPH1, JPH2, JPH3, JPH4, JTB, KASH5, KCNA1, KCNA10, KCNA2, KCNA3, KCNA4, KCNA5, KCNA6, KCNA7, KCNB1, KCNB2, KCNC1, KCNC2, KCNC3, KCNC4, KCND1, KCND2, KCND3
- KCNE1, KCNE2, KCNE3, KCNE4, KCNE5, KCNF1, KCNG1, KCNG2, KCNG3, KCNG4, KCNH1, KCNH2, KCNH3, KCNH4, KCNH5, KCNH6, KCNH7, KCNH8, KCNJ1, KCNJ10, KCNJ11, KCNJ12, KCNJ13, KCNJ14, KCNJ15, KCNJ16, KCNJ18, KCNJ2, KCNJ3, KCNJ4, KCNJ5, KCNJ6, KCNJ8, KCNJ9, KCNK1, KCNK10, KCNK12, KCNK13, KCNK15, KCNK16, KCNK17, KCNK18, KCNK2, KCNK3, KCNK4, KCNK5, KCNK6, KCNK7, KCNK9, KCNMA1
- KCNMB1, KCNMB2, KCNMB3, KCNMB4, KCNN1, KCNN2, KCNN3, KCNN4, KCNQ1, KCNQ2, KCNQ3, KCNQ4, KCNQ5, KCNS1, KCNS2, KCNS3, KCNT1, KCNT2, KCNU1, KCNV1, KCNV2, KCT2, KDELR1, KDELR2, KDELR3, KDR, KDSR, KEL, KHDC1, KIAA0040, KIAA0319, KIAA0319L, KIAA1549, KIAA1549L, KIAA2013, KIDINS220, KIR2DL1, KIR2DL2, KIR2DL3, KIR2DL4, KIR2DL5A, KIR2DL5B, KIR2DS1, KIR2DS2, KIR2DS3, KIR2DS4, KIR2DS5, KIR3DL1, KIR3DL2, KIR3DL3
- KIR3DS1, KIRREL1, KIRREL2, KIRREL3, KISS1R, KIT, KITLG, KL, KLB, KLHDC7A, KLHL31, KLRB1, KLRC1, KLRC2, KLRC3, KLRC4, KLRD1, KLRF1, KLRF2, KLRG1, KLRG2, KLRK1, KMO, KNCN, KREMEN1, KREMEN2, KRT10-AS1, KRTCAP2, KRTCAP3, KTN1, L1CAM, LAG3, LAIR1, LAMP1, LAMP2, LAMP3, LAMP5, LAPTM4A, LAPTM4B, LAPTM5, LARGE1, LAX1, LAYN, LBR, LCLAT1, LCT, LCTL, LDAF1, LDLR, LDLRAD1
- LDLRAD3, LDLRAD4, LEMD1, LEMD2, LEMD3, LEPR, LEPROT, LEPROTL1, LETM1, LETM2, LETMD1, LGALS14, LGR4, LGR5, LGR6, LHCGR, LHFPL1, LHFPL2, LHFPL3, LHFPL4, LHFPL5, LHFPL6, LHFPL7, LIFR, LILRA1, LILRA2, LILRA4, LILRA5, LILRA6, LILRB1, LILRB2, LILRB3, LILRB4, LILRB5, LIM2, LINC00052, LINC00301, LINC00312, LINC00473, LINC00477, LINC00596, LINC00862, LINC02912, LINC02915, LINGO1, LINGO2, LINGO3, LINGO4, LIPH, LITAFD
- LMAN1, LMAN1L, LMAN2, LMAN2L, LMBR1, LMBR1L, LMBRD1, LMBRD2, LMF1, LMF2, LMLN, LMO7, LMTK2, LMTK3, LNPEP, LNPK, LONRF2, LPAR1, LPAR2, LPAR3, LPAR4, LPAR5, LPAR6, LPCAT1, LPCAT2, LPCAT3, LPCAT4, LPGAT1, LRAT, LRBA, LRCH1, LRCH4, LRFN1, LRFN2, LRFN3, LRFN4, LRFN5, LRIG1, LRIG2, LRIG3, LRIT1, LRIT2, LRIT3, LRP1, LRP10, LRP11, LRP12, LRP1B, LRP2, LRP3
- LRP4, LRP5, LRP6, LRP8, LRRC15, LRRC19, LRRC24, LRRC25, LRRC26, LRRC3, LRRC32, LRRC37A, LRRC37A2, LRRC37A3, LRRC37B, LRRC38, LRRC3B, LRRC3C, LRRC4, LRRC4B, LRRC4C, LRRC52, LRRC53, LRRC55, LRRC59, LRRC63, LRRC66, LRRC70, LRRC74A, LRRC8A, LRRC8B, LRRC8C, LRRC8D, LRRC8E, LRRN1, LRRN2, LRRN3, LRRN4, LRRN4CL, LRRTM1, LRRTM2, LRRTM3, LRRTM4, LRTM1, LRTM2, LSAMP, LSMEM1, LSMEM2, LSR, LST1
- LTB, LTB4R, LTB4R2, LTBR, LTC4S, LTK, LY6D, LY6G5C, LY6G6C, LY6G6F, LY6K, LY75, LY9, LYPD3, LYPD5, LYPD8, LYSET, LYSMD3, LYSMD4, LYVE1, M6PR, MACO1, MACROH2A2, MADCAM1, MADD, MAG, MAGEH1, MAGT1, MAJIN, MAL, MAL2, MALL, MALRD1, MAMDC4, MAN1A1, MAN1A2, MAN1B1, MAN1C1, MAN2A1, MAN2A2, MANBAL, MANSC1, MANSC4, MAOA, MAOB, MAP4K2, MAPKAPK5, MARCHF1, MARCHF11, MARCHF2
- MARCHF3, MARCHF4, MARCHF5, MARCHF6, MARCHF8, MARCHF9, MARCO, MARVELD1, MARVELD2, MARVELD3, MAS1, MAS1L, MAST2, MAVS, MBOAT1, MBOAT2, MBOAT4, MBOAT7, MBTPS1, MBTPS2, MC1R, MC2R, MC3R, MC4R, MC5R, MCAM, MCEMP1, MCF2L2, MCHR1, MCHR2, MCL1, MCOLN1, MCOLN2, MCOLN3, MCTP1, MCTP2, MCU, MCUB, MCUR1, MDGA2, MED24, MEGF10, MEGF11, MEGF8, MEGF9, MEP1A, MEP1B, MERTK, MEST, MET
- METTL21A, METTL25B, MFAP3, MFAP3L, MFF, MFN2, MFRP, MFSD1, MFSD10, MFSD11, MFSD12, MFSD13A, MFSD14A, MFSD14B, MFSD14CP, MFSD2A, MFSD2B, MFSD3, MFSD4A, MFSD4B, MFSD5, MFSD6, MFSD6L, MFSD8, MFSD9, MGAM, MGAM2, MGARP, MGAT1, MGAT4C, MGAT5, MGAT5B, MGST1, MGST2, MGST3, MIA2, MIA3, MICA, MICB, MICOS10, MICU1, MICU3, MIEF1, MIEF2, MIGA1, MIGA2, MILR1, MINAR1, MINAR2, MINPP1
- MIP, MIR17HG, MIR9-1HG, MISFA, MLANA, MLC1, MLEC, MLNR, MMD, MMD2, MME, MMEL1, MMGT1, MMP14, MMP15, MMP16, MMP23B, MMP24, MOG, MOGAT1, MOGAT2, MOGAT3, MOGS, MOSMO, MOSPD1, MOSPD2, MOSPD3, MOXD1, MPC1, MPC1L, MPC2, MPDU1, MPEG1, MPIG6B, MPL, MPPE1, MPV17, MPV17L, MPV17L2, MPZ, MPZL1, MPZL2, MPZL3, MR1, MRAP, MRAP2, MRC1, MRC2, MRGPRD, MRGPRE
- MRGPRF, MRGPRG, MRGPRX1, MRGPRX2, MRGPRX3, MRGPRX4, MRLN, MROH7, MRS2, MS4A1, MS4A10, MS4A12, MS4A13, MS4A14, MS4A15, MS4A18, MS4A2, MS4A3, MS4A4A, MS4A4E, MS4A5, MS4A6A, MS4A6E, MS4A7, MS4A8, MSMO1, MSR1, MST1R, MT-ATP6, MT-ATP8, MT-CO1, MT-CO2, MT-CO3, MT-CYB, MT-ND1, MT-ND2, MT-ND3, MT-ND4, MT-ND4L, MT-ND5, MT-ND6, MTARC1, MTARC2, MTCL3, MTDH, MTLN, MTMR1, MTNAP1, MTNR1A, MTNR1B
- MTPAP, MTX1, MUC1, MUC12, MUC13, MUC15, MUC16, MUC17, MUC21, MUC22, MUC3A, MUC3B, MUC4, MUCL3, MUL1, MUSK, MXRA8, MYADM, MYADML2, MYCT1, MYEOV, MYMK, MYO5C, MYO9A, MYOF, MYORG, MYRF, MYRFL, NAA25, NAALAD2, NAALADL2, NAGPA, NALCN, NALF1, NALF2, NAT10, NAT14, NAT2, NAT8, NAT8B, NAT8L, NBEA, NBPF19, NCAM1, NCAM2, NCAPG2, NCKAP1, NCKAP1L, NCKIPSD, NCLN
- NCMAP, NCR1, NCR2, NCR3LG1, NCSTN, NDC1, NDFIP1, NDFIP2, NDN, NDST1, NDST2, NDST3, NDST4, NDUFA1, NDUFA13, NDUFA3, NDUFA4, NDUFA4L2, NDUFB1, NDUFB11, NDUFB2, NDUFB3, NDUFB4, NDUFB5, NDUFB6, NDUFB8, NDUFC1, NDUFC2, NDUFC2-KCTD14, NECTIN1, NECTIN2, NECTIN3, NECTIN4, NEGR1, NEMP1, NEMP2, NEO1, NEPRO, NETO1, NETO2, NEU1, NFAM1, NFASC, NFXL1, NGFR, NIM1K, NINJ1, NINJ2, NIPA1, NIPA2
- NIPAL1, NIPAL2, NIPAL3, NIPAL4, NKAIN1, NKAIN2, NKAIN3, NKAIN4, NKG7, NKPD1, NLGN1, NLGN2, NLGN3, NLGN4X, NLGN4Y, NLRC3, NLRP1, NLRP3, NLRP6, NLRP9, NMBR, NMES1, NMUR1, NMUR2, NNAT, NNT, NOC2L, NOMO1, NOMO2, NOMO3, NOTCH1, NOTCH2, NOTCH3, NOTCH4, NOX1, NOX3, NOX4, NOX5, NPBWR1, NPBWR2, NPC1, NPC1L1, NPDC1, NPFFR1, NPFFR2, NPHS1, NPHS2, NPIPB11, NPIPB13, NPIPB3
- NPIPB4, NPIPB5, NPIPB8, NPR1, NPR2, NPR3, NPSR1, NPTN, NPY1R, NPY2R, NPY4R, NPY4R2, NPY5R, NPY6R, NR3C1, NR4A1, NRAC, NRCAM, NRG1, NRG2, NRG3, NRG4, NRM, NRP1, NRP2, NRROS, NRSN1, NRSN2, NRXN1, NRXN2, NRXN3, NSDHL, NSG1, NSG2, NT5E, NTRK1, NTRK2, NTRK3, NTSR1, NTSR2, NUP205, NUP210, NUP210L, NUP93, NXPE1, NXPE2, NYNRIN, OCA2, OCLN, OCSTAMP